thiamine diphosphate salvage II

Source: MetaCyc pathway diagram

Identifier: PWY-6897

Processes:
1. 4-amino-2-methyl-5-pyrimidinemethanol + ATP => ADP + H+ + HMP-P
   catalysed by: 4-amino-2-methyl-5-phosphomethylpyrimidine kinase; ThiD; THI20; ThiD (inhibited by pyridoxine); PdxK (inhibited by 4-amino-2-methyl-5-pyrimidinemethanol, pyridoxine); THI21
2. HMP-P + ATP => HMP-PP + ADP
   catalysed by: ThiD; THI20; 4-amino-2-methyl-5-phosphomethylpyrimidine kinase; THI21
3. ATP + 5-(2-hydroxyethyl)-4-methylthiazole => 4-methyl-5-(2-phosphooxyethyl)thiazole + ADP + H+
   catalysed by: YPL214C (inhibited by p-chloromercuribenzoate, 2-amino-4-methyl-5-hydroxyethylthiazole); ThiM
4. HMP-PP + H+ + 4-methyl-5-(2-phosphooxyethyl)thiazole => thiamine phosphate + diphosphate
   catalysed by: ThiE; YPL214C (inhibited by p-chloromercuribenzoate); ThiE (needs or is activated by Mg2+) (inhibited by UTP, Nω-phosphocreatine, diphosphate, ADP, ATP, phosphoenolpyruvate, CTP, acetyl phosphate, GTP); 4-amino-2-methyl-5-phosphomethylpyrimidine kinase
5. thiamine phosphate + ATP => ADP + thiamine diphosphate
   catalysed by: ThiL (needs or is activated by Mg2+, Rb+, K+, ammonium) (inhibited by EDTA, p-chloromercuribenzoate, N-ethylmaleimide, AMP, ADP, pyrithiamine phosphate, diphosphate); ThiL
